SLCO family of organic anion transporting polypeptides
Organism: Homo sapiens
Source: scConnect, family

Members (11):
- SLCO1A2, SLCO1B1, SLCO1B3, SLCO1C1, SLCO2A1, SLCO2B1, SLCO3A1, SLCO4A1, SLCO4C1, SLCO5A1, SLCO6A1